Reaction class: O1c-O2b:*-R:P1b-P1b
KEGG reaction class RC00398 (atom-type changes at the reaction centre, the different atoms and the matched atoms)

Substrate-product pairs:
sn-Glycerol 3-phosphate / Glycerophosphodiester

Reactions:
Glycerophosphodiester + H2O <=> Alcohol + sn-Glycerol 3-phosphate (R00857)
